Curated chemical-gene interactions, Comparative Toxicogenomics Database
Organism: Macaca mulatta

Interactions in context:
- the compound inhibits the reaction [[Tetradecanoylphorbol Acetate co-treated with Ionomycin] results in increased expression of IRAK1 protein] (PMID 26937033)
- the compound inhibits the reaction [[Tetradecanoylphorbol Acetate co-treated with Ionomycin] results in decreased expression of MIR150 mRNA] (PMID 26937033)

Effects on cell and tissue processes:
- 8-Hydroxy-2-(di-n-propylamino)tetralin promotes the reaction [the compound results in increased associative learning] (PMID 27289270)
- Cannabidiol promotes the reaction [the compound results in increased associative learning] (PMID 27289270)
- the compound inhibits the reaction [[Fentanyl results in increased associative learning] which results in increased susceptibility to Nalbuphine] (PMID 27184925)
- the compound results in increased associative learning (PMID 27289270)
- the compound results in increased behavioral response to cocaine (PMID 31941717)
- the compound promotes the reaction [[Morphine results in increased response to organic substance] inhibits the reaction [3-(2-hydroxy-4-(1,1-dimethylheptyl)phenyl)-4-(3-hydroxypropyl)cyclohexanol results in decreased behavioral response to pain]], in Tail (PMID 26937020)
- the compound promotes the reaction [[Morphine results in increased response to organic substance] inhibits the reaction [(3R)-((2,3-dihydro-5-methyl-3-((4-morpholinyl)methyl)pyrrolo-(1,2,3-de)-1,4-benzoxazin-6-yl)(1-naphthalenyl))methanone results in decreased behavioral response to pain]], in Tail (PMID 26937020)
- the compound promotes the reaction [[Morphine results in increased response to organic substance] inhibits the reaction [Morphine results in decreased behavioral response to pain]], in Tail (PMID 26937020)
- [[Morphine co-treated with the compound] results in increased response to organic substance] inhibits the reaction [3-(2-hydroxy-4-(1,1-dimethylheptyl)phenyl)-4-(3-hydroxypropyl)cyclohexanol results in decreased behavioral response to pain], in Tail (PMID 26937020)
- [[Morphine co-treated with the compound] results in increased response to organic substance] inhibits the reaction [(3R)-((2,3-dihydro-5-methyl-3-((4-morpholinyl)methyl)pyrrolo-(1,2,3-de)-1,4-benzoxazin-6-yl)(1-naphthalenyl))methanone results in decreased behavioral response to pain], in Tail (PMID 26937020)
- [[Morphine co-treated with the compound] results in increased response to organic substance] inhibits the reaction [Morphine results in decreased behavioral response to pain], in Tail (PMID 26937020)
- the compound inhibits the reaction [Heroin results in increased chemosensory behavior] (PMID 26397756)
- [Morphine co-treated with the compound] results in decreased multicellular organismal movement (PMID 26937020)
- [Morphine co-treated with the compound] results in increased negative regulation of heart rate, in Heart (PMID 26937020)
- the compound results in increased negative regulation of neuroinflammatory response, in Corpus Striatum (PMID 26607731)
- [the compound results in increased negative regulation of response to drug] which results in decreased susceptibility to Nalbuphine (PMID 27184925)
- the compound inhibits the reaction [[Tetradecanoylphorbol Acetate co-treated with Ionomycin] results in increased positive regulation of T cell activation], in CD8-Positive T-Lymphocytes (PMID 26937033)
- the compound results in decreased regulation of blood pressure, in Cardiovascular System (PMID 6257883)
- the compound affects regulation of heart rate, in Cardiovascular System (PMID 6257883)
- the compound inhibits the reaction [Sotalol results in decreased regulation of heart rate], in Cardiovascular System (PMID 6257883)
- the compound results in increased regulation of miRNA transcription, in Corpus Striatum (PMID 26607731)
- the compound promotes the reaction [Heroin results in decreased response to heat], in Tail (PMID 31464475)
- Rimonabant inhibits the reaction [the compound promotes the reaction [Heroin results in decreased response to heat]], in Tail (PMID 31464475)
- the compound promotes the reaction [Morphine results in increased response to organic substance] (PMID 26937020)
- [Morphine co-treated with the compound] results in increased response to organic substance (PMID 26937020)
- the compound promotes the reaction [Fentanyl results in decreased response to pain] (PMID 29807027)
- the compound promotes the reaction [Morphine results in decreased response to pain] (PMID 29807027)
- the compound results in decreased response to virus, in Corpus Striatum (PMID 26607731)
- [the compound results in decreased response to virus] which results in decreased expression of TNF mRNA, in Corpus Striatum (PMID 26607731)
- [the compound results in decreased response to virus] which results in increased expression of BDNF protein, in Corpus Striatum (PMID 26607731)
- [Morphine co-treated with the compound] results in decreased temperature homeostasis, in Body Regions (PMID 26937020)

Compound: Dronabinol (MeSH D013759)
